Regulon: MtaR regulon
Species: Streptococcus mutans UA159
Database: RegPrecise 3
Biological process: Methionine metabolism
Effector: Homocysteine
Regulator family: LysR
Regulator locus tag: SMU.1225
Regulog: MtaR - Streptococcaceae
Regulator type: Transcription factor
Regulation mode: repressor
Size: 15 genes in 7 operons
Method: comparative genomics reconstruction; positions are relative to the first gene's start codon

Regulated operons:
Operon metQ-hmrB-metN-metP
  Site: TATAGTTTTTAGCTATA at -100 (score 6.1)
  metQ (SMU.1941): Methionine ABC transporter, substrate-binding protein
  hmrB (SMU.1940c): N-acyl-L-amino acid amidohydrolase (EC 3.5.1.14)
  metN (SMU.1939c): Methionine ABC transporter, ATP-binding protein
  metP (SMU.1938c): Methionine ABC transporter, permease protein
Operon COG1912-mtsA-mtsB-mtsC
  Site: TATAGGTAATAACTATA at -110 (score 5.4)
  COG1912 (SMU.1936c): Conserved hypothetical protein
  mtsA (SMU.1935c): Substrate-specific component MtsA of methionine-regulated ECF transporter
  mtsB (SMU.1934c): Duplicated ATPase component MtsB of energizing module of methionine-regulated ECF transporter
  mtsC (SMU.1933c): Transmembrane component MtsC of energizing module of methionine-regulated ECF transporter
Operon metA
  Sites: TATAGTTGGAACCTATA at -102 (score 5.3); TATATTTGATAACTATA at -68 (score 5.2)
  metA (SMU.1466): Homoserine O-succinyltransferase (EC 2.3.1.46)
Operon folD
  Site: TATAATATTTAAATATA at -93 (score 4.6)
  folD (SMU.572): Methylenetetrahydrofolate dehydrogenase (NADP+) (EC 1.5.1.5) / Methenyltetrahydrofolate cyclohydrolase (EC 3.5.4.9)
Operon metY-COG1878
  Site: TATAGTTTATAACTATA at -66 (score 6.3)
  metY (SMU.1173): O-acetylhomoserine sulfhydrylase (EC 2.5.1.49)
  COG1878 (SMU.1172c): Metal-dependent hydrolase (EC 3.-.-.-)
Operon metE2
  Site: TATAGTTTAAAACTATA at -100 (score 6.5)
  metE2 (SMU.1487): Methionine synthase II, vitamin-B12 independent (EC 2.1.1.14)
Operon metE-metH
  Sites: TATAGATGAAAACTATA at -186 (score 5.6); TATAGCTTAAAACTATA at -155 (score 6.1)
  metE (SMU.873): 5-methyltetrahydropteroyltriglutamate--homocysteine methyltransferase (EC 2.1.1.14)
  metH (SMU.874): 5,10-methylenetetrahydrofolate reductase (EC 1.5.1.20) / Homolog of homocysteine-binding domain
